HCG11 (Homo sapiens): relations recorded in Comparative Toxicogenomics Database
Pathway Commons computed the links between genes from records about chemicals. Many just mean that two genes share a chemical or a treatment in the cited papers.

HCG11 has its expression controlled by NOG [PMID 27188386].
HCG11 is affected by acrylamide [PMID 32763439]; dorsomorphin [PMID 27188386]; mercury dibromide [PMID 26272509, 27188386]; methyl methanesulfonate [PMID 23649840]; methylmercury chloride [PMID 28001369]; methylparaben [PMID 31745603]; nickel atom [PMID 24768652, 25583101]; phenylmercury acetate [PMID 26272509, 27188386]; trichostatin A [PMID 24935251]; valproic acid [PMID 23179753, 24935251, 25979313, 26272509, 27188386, 28001369 and 1 more]; vorinostat [PMID 27188386].